TRPV4 (Homo sapiens): relations recorded in PhosphoSitePlus

TRPV4 has its phosphorylation controlled by PRKACA [PMID 19661060, 25972993, 26289129, 27861175, 29462784, 32186440]; PRKCD [PMID 19661060, 26289129].